CTP biosynthesis via de novo pathway in Cenarchaeum symbiosum (strain A)

Class: Pyrimidine metabolism

Sub-pathway: UDP from UMP (UMPK route)
Step 1 of 1: Uridylate kinase, gene pyrH (CENSYa_1531), UniProt A0RXT6, EC 2.7.4.22
  UMP + ATP = UDP + ADP [RHEA:24400]
  Regulation: Inhibited by UTP.
  Location: Cytoplasm
  Function: Catalyzes the reversible phosphorylation of UMP to UDP.
  Evidence for the pathway: by sequence model
